Automatic matches of the figure's words to Homo sapiens gene names (unchecked): EGFR, SP1, PTEN, DMBT1

Caption: Many RNAs, proteins, and drugs can directly or indirectly interact with the PI3K/AKT pathway, exerting their respective carcinogenic or anticancer effects. PTEN is a tumor suppressor and its inactivation can lead to carcinogenesis. UBR5, which is a key regulator of the ubiquitin-proteasome system, can inactivate PTEN by ubiquitination. In contrast, DMBT1 can directly bind with and stabilize PTEN to reverse the phosphorylation of AKT. Furthermore, LINC00152 can function as a cancer promotor by directly producing p-AKT and p-PI3K without changing the number of PI3K and AKT.
Paper: The role of PI3K/AKT signaling pathway in gallbladder carcinoma. Zeyu Wu, et al. Am J Transl Res. 2022;14(7):4426-4442. PMC9360899, F1
Pathway figure: PI3K/AKT signaling pathway in gallbladder carcinoma
